Boronic Acids
Bos taurus, Comparative Toxicogenomics Database, MeSH D001897

Boronic Acids binds to protein:
- TF (PMID 22078233)
